MNXR120437: methyl-branched lipid omega-hydroxylase

Reaction: (2E,6E)-farnesyl diphosphate + 2 a reduced ferredoxin [iron-sulfur] cluster + 2 H(+) + O2 = (2E,6E)-omega-hydroxy-farnesyl diphosphate + 2 an oxidized ferredoxin [iron-sulfur] cluster + H2O
Mass and charge balanced.
Compounds:
- (2E,6E)-farnesyl diphosphate (MNXM1363833; chebi:175763), C15H25O7P2, charge -3, SMILES CC(C)=CCC/C(C)=C/CC/C(C)=C/COP(=O)([O-])OP(=O)([O-])[O-]
- a reduced ferredoxin [iron-sulfur] cluster (MNXM169; metacycM:Reduced-ferredoxins), Fe2S2*8, charge 1, SMILES [*][*][Fe+2]1([*][*])[S-2][Fe+3]([*][*])([*][*])[S-2]1
- H(+) (MNXM1; mnx:PROTON), H, charge 1, SMILES [H+]
- O2 (MNXM735438; chebi:15379), O2, charge 0, SMILES O=O
- (2E,6E)-omega-hydroxy-farnesyl diphosphate (MNXM146677; chebi:83958), C15H25O8P2, charge -3, SMILES C/C(=C\CC/C(C)=C/CC/C(C)=C/COP(=O)([O-])OP(=O)([O-])[O-])CO
- an oxidized ferredoxin [iron-sulfur] cluster (MNXM178; metacycM:Oxidized-ferredoxins), Fe2S2*8, charge 2, SMILES [*][*][Fe+3]1([*][*])[S-2][Fe+3]([*][*])([*][*])[S-2]1
- H2O (WATER; mnx:WATER), H2O, charge 0, SMILES [H]O[H]
EC numbers: 1.14.15.14 (methyl-branched lipid omega-hydroxylase)

The same reaction in each source database:
- MetaCyc RXN-16851: (2E,6E)-farnesyl diphosphate + 2 a reduced ferredoxin [iron-sulfur] cluster + dioxygen + 2 H+ => (2E,6E,10E)-12-hydroxy-3,7,11-trimethyldodeca-2,6,10-trien-1-yl phosphonatooxyphosphonate + H2O + 2 an oxidized ferredoxin [iron-sulfur] cluster
